Text mining of the figure suggests these Homo sapiens genes: BRAP, NT5C2, MFAP1

Caption: The purine degradation pathway. Reproduced with permission from Berry CE, Hare JM. Xanthine oxidoreductase and cardiovascular disease: molecular mechanisms and pathophysiological implications. J Physiol. 2004; 555(Pt 3):589–606. Copyright © Blackwell Publishing.
Paper: Role of urate, xanthine oxidase and the effects of allopurinol in vascular oxidative stress. Jacob George, et al. Vasc Health Risk Manag. 2009;5:265-272. PMC2672460, F1
Pathway figure: The purine degradation pathway
